fgf24 (ZFIN:ZDB-GENE-030708-1)
Organism: Danio rerio
Type: Gene Ontology causal activity model

Annotated activities:
- fgf24 acts causally upstream of or within embryonic heart tube development [genetic interaction: PMID 16672336]
- fgf24 acts causally upstream of or within gonad morphogenesis [mutant phenotype: PMID 28873404]
- fgf24 acts causally upstream of or within embryonic pectoral fin morphogenesis [mutant phenotype: PMID 16501170]
- fgf24 acts causally upstream of or within peripheral nervous system development [mutant phenotype: PMID 21215261]
- fgf24 acts causally upstream of or within ectodermal placode development [genetic interaction: PMID 24677486]
- fgf24 acts causally upstream of or within negative regulation of endodermal cell fate specification [genetic interaction: PMID 16672336]
- fgf24 acts causally upstream of or within exocrine pancreas development [mutant phenotype: PMID 17942484]
- fgf24 acts causally upstream of or within pectoral fin development [mutant phenotype: PMID 21865524]
- fgf24 acts causally upstream of or within embryonic retina morphogenesis in camera-type eye [genetic interaction: PMID 19823566]
- fgf24 acts causally upstream of or within dorsal/ventral pattern formation [mutant phenotype: PMID 15151985]
- fgf24 acts causally upstream of or within limb bud formation [mutant phenotype: PMID 12810598]